MNXR123148: reaction in the MetaNetX namespace

Reaction: CPD-8180 + H2O = DNA without lesion
Not balanced or not checked.
Compounds:
- CPD-8180 (MNXM11416; metacycM:CPD-8180)
- H2O (WATER; mnx:WATER), H2O, charge 0, SMILES [H]O[H]
- DNA without lesion (MNXM17349; metacycM:CPD-8534)
EC numbers: 3.1.25; 3.1.25.-

The same reaction in each source database:
- MetaCyc RXN0-2621: CPD-8180 + H2O => DNA without lesion
- ModelSEED rxn42389: H2O + DNA with lesion = DNA without lesion
